Automatic matches of the figure's words to Homo sapiens gene names (unchecked): MDM2, CCND1, BAX

Caption: Several triggers such as overexpression of oncogenes, telomere dysfunction or attrition, and genotoxic stress, which includes discodermolide treatment, promote the increased activity of p53. P53 activity and stability is negatively regulated by MDM2 (Murine double minute 2) under normal conditions. Under stress conditions, the DNA damage response is activated and p53 rapidly accumulates to increase the transcription of target genes that will promote either apoptosis or senescence depending on the severity of the damage response.
Paper: Insights into 4E-BP1 and p53 mediated regulation of accelerated cell senescence. Suzan K. Chao, et al. Oncotarget. 2011 Feb;2(1-2):89-98. PMC3248149, F1
Pathway figure: Insights into 4E-BP1 and p53 mediated regulation of accelerated cell senescence
